MNXR119477: reaction in the MetaNetX namespace

Reaction: fusicocca-1,10(14)-diene-16-(hydroxymethyl)-3,8beta-diol = brassicicene C
Not balanced or not checked.
Compounds:
- fusicocca-1,10(14)-diene-16-(hydroxymethyl)-3,8beta-diol (MNXM148245; metacycM:CPD-16829), C21H34O3, charge 0, SMILES COCC1(O)CC[C@@H]2/C1=C\[C@@]1(C)CCC(C(C)C)=C1CC(O)[C@@H]2C
- brassicicene C (MNXM148976; metacycM:CPD-16830), C21H32O4, charge 0, SMILES COCC1(O)CC[C@@H]2/C1=C\[C@@H]1C(=C(C(C)C)C(=O)[C@H]1C)CC(O)[C@@H]2C

The same reaction in each source database:
- MetaCyc RXN-15595: fusicocca-1,10(14)-diene-16-(hydroxymethyl)-3,8beta-diol => brassicicene C
- ModelSEED rxn46556: fusicocca-1,10(14)-diene-16-(hydroxymethyl)-3,8beta-diol = brassicicene C
